Text mining of the figure suggests these Homo sapiens genes: TSC1, SESN1, SESN2, RHEB, TSC2

Caption: Regulation of mTOR pathway by Sestrins. Sestrins, induced by many stress insults through p53, interact with the TSC1:TSC2 complex and activate AMPK. This results in TSC2 phosphorylation and stimulation of TSC2 GAP activity, followed by inhibition of TORC1 and TORC1-dependent processes.
Paper: Stress-Responsive Sestrins Link p53 with Redox Regulation and Mammalian Target of Rapamycin Signaling. Andrei V. Budanov. Antioxid Redox Signal. 2011 Sep 15;15(6):1679-1690. PMC3151419, F7
Pathway figure: Regulation of mTOR pathway by Sestrins
